Sotalol
Macaca mulatta, Comparative Toxicogenomics Database, MeSH D013015

Effects on cell and tissue processes:
- Dronabinol inhibits the reaction [Sotalol results in decreased regulation of heart rate], in Cardiovascular System (PMID 6257883)
- Sotalol results in decreased regulation of heart rate, in Cardiovascular System (PMID 6257883)
